flunisolide
Homo sapiens, Comparative Toxicogenomics Database, MeSH C007734

Flunisolide results in decreased expression of mRNA:
- CYP2S1 (PMID 22155357)

Flunisolide results in increased expression of mRNA:
- CYP3A5 (PMID 24555085)

Flunisolide results in increased activity of protein:
- NR1I2 (PMID 21068194)

Interactions in context:
- flunisolide inhibits the reaction [TNF protein results in increased secretion of CCL5 protein] (PMID 10903220)
- Ketoconazole inhibits the reaction [flunisolide results in increased expression of CYP3A5 mRNA] (PMID 24555085)
- flunisolide binds to and results in increased activity of PGR protein (PMID 25752796)
